Biological roles and molecular mechanism of circular RNAs in epithelial-mesenchymal transition of gastrointestinal malignancies
Biological roles and molecular mechanism of circular RNAs in epithelial-mesenchymal transition of gastrointestinal malignancies. ZIYI FANG, et al. Oncol Res. 2025;33(3). PMC11915071, F3

Role of circRNAs in EMT regulation via EMT-signaling pathways in GI cancer cells. (A) CircRNAs can regulate TGF-β/Smad signaling pathway to reduce EMT. (B) CircRNAs can regulate Wnt signaling pathway to reduce EMT. (C) CircRNAs can regulate Notch signaling pathway to reduce EMT. (D) CircRNAs can regulate JAK/STAT signaling pathway to reduce EMT. circRNA, circular RNA; EMT, epithelial-mesenchymal transition; GI, gastrointestinal; miRNA, microRNA

Possible Homo sapiens genes, matched automatically to the figure's text: DOCK5, STAT3, SMAD2, SMAD3, SMAD4, OXCT1, MIR582, HAMP, APC, GSK3B, CTNNB1, ZEB1, FUS, CDH5, ADAM10
